MIR617 (Homo sapiens): relations recorded in Comparative Toxicogenomics Database

MIR617 is affected by arsenite(3-) [PMID 22728250].